GOSR1 (golgi SNAP receptor complex member 1)
Signalling relations curated in SPIKE. Organism: Homo sapiens.

Interacts with: NSF (IP) [PMID 20562859]; DSC1 (IP) [PMID 20562859]; STX5 (IP) [PMID 16189514, 20562859]; PKP1 (IP) [PMID 20562859]; NAPA (IP) [PMID 16189514]